Regulon: Zur regulon
Species: Geobacillus kaustophilus HTA426
Database: RegPrecise 3
Biological process: Zinc homeostasis
Effector: Zinc ion, (Zn2+)
Regulator family: FUR
Regulator locus tag: GK2469
Regulog: Zur - Bacillales
Regulator type: Transcription factor
Regulation mode: repressor
Size: 3 genes in 1 operons
Method: comparative genomics reconstruction; positions are relative to the first gene's start codon

Regulated operons:
- znuC-znuB-zur. Site: CAAATCGGAATGATTCTGAATTA at -39 (score 5.8). Genes: znuC (GK2471): Zinc ABC transporter, ATP-binding protein ZnuC; znuB (GK2470): Zinc ABC transporter, inner membrane permease protein ZnuB; zur (GK2469): Zinc homeostasis transcriptional regulator Zur, Fur family.
